Caption: Glycolysis pathway of T. brucei.
Paper: State of the Art in African Trypanosome Drug Discovery. Robert T. Jacobs, et al. Curr Top Med Chem. ;11(10):1255-1274. PMC3101707, F5
Pathway figure: Glycolysis pathway of T
